Organism: Neisseria meningitidis serogroup B (strain ATCC BAA-335 / MC58)

Sub-pathway: ADP-L-glycero-beta-D-manno-heptose from D-glycero-beta-D-manno-heptose 7-phosphate
Step 2 of 4: D-glycero-beta-D-manno-heptose-1,7-bisphosphate 7-phosphatase, gene gmhB (NMB2033), UniProt Q9JXI5, EC 3.1.3.82
  D-glycero-beta-D-manno-heptose 1,7-bisphosphate + H2O = D-glycero-beta-D-manno-heptose 1-phosphate + phosphate [RHEA:28518]
  Cofactors: Mg(2+), Zn(2+)
  Location: Cytoplasm
  Function: Converts the D-glycero-beta-D-manno-heptose 1,7-bisphosphate intermediate into D-glycero-beta-D-manno-heptose 1-phosphate by removing the phosphate group at the C-7 position.
Step 4 of 4: ADP-L-glycero-D-manno-heptose-6-epimerase, gene hldD (NMB0828), UniProt Q9K002, EC 5.1.3.20
  ADP-D-glycero-beta-D-manno-heptose = ADP-L-glycero-beta-D-manno-heptose [RHEA:17577]
  Cofactors: NADP(+)
  Function: Catalyzes the interconversion between ADP-D-glycero-beta-D-manno-heptose and ADP-L-glycero-beta-D-manno-heptose via an epimerization at carbon 6 of the heptose.
  Evidence for the pathway: by sequence model

Pathway: ADP-L-glycero-beta-D-manno-heptose biosynthesis (nucleotide-sugar biosynthesis) in Neisseria meningitidis serogroup B (strain ATCC BAA-335 / MC58).
